Hypoxia regulates the metastatic cascade
Forces at play: exploring factors affecting the cancer metastasis. Farooq Riaz, et al. Front Immunol. 2024;15(NA). PMC10867181, F3

Hypoxia regulates the metastatic cascade. In the TME, hypoxia stimulates EMT, metastasis, and vascularization. Briefly, hypoxia stimulates the vascularization via influencing SCF, LOX, SDF-1, VEGF, PDGF, ANGPTL-4, and Ang2 genes, participates in metastasis by establishing a metastatic niche and modulating the expression of LOX, CAIX, MMPs, and SDF-1/CXCR4, and increase the expression of Twist, Slug, TCF3, Snail, ZEB1, and Smads transcription factors to affect the mobility and plasticity of tumor cells to undergo EMT. Meanwhile, hypoxia activates the HIF1α, which induces the transcription factors involved in EMT through various signaling pathways. Additionally, hypoxia-regulated EMT and vascularization also participate in metastasis by increasing cell motility and plasticity and enhancing permeabilization for metastatic tumor cells, respectively. EMT, epithelial-to-mesenchymal transition; HIF, hypoxia-inducible factor

Text mining of the figure suggests these Homo sapiens genes: ZEB1, TCF3, LOX, ANGPTL4, CXCR4, HIF1A, PAFAH1B1, ILK, CTNNB1
